Inhibition of cystathionine beta-synthase leads to Increased Homocysteine level
Key event relationship 1949, AOP-Wiki
Upstream event: Inhibition of cystathionine beta-synthase
Downstream event: Increased Homocysteine level

Part of:
- Inhibition of Cystathionine Beta synthase leading to impaired the early development of anterior-posterior axis (AOP 301)